Compound: Quassin
KEGG compound C08778
Also called: Nigakilactone D

Properties
  Formula: C22H28O6
  Exact mass: 388.1886
  Mol weight: 388.45

Classification
  Lipids > PR  Prenol lipids > PR01 Isoprenoids > PR0106 C30 isoprenoids (triterpenes) > PR010611 Nortriterpenoids
  Phytochemical compounds > Terpenoids > Triterpenoids (C30) > Dammarenes

Cross-references
  CAS: 76-78-8
  PubChem: 10971
  LIPIDMAPS: LMPR0106110002
  KNApSAcK: C00003726
  NIKKAJI: J13.927K
